RPS13: innate immunity interactions
Curated in InnateDB. Organism: Homo sapiens.

- RNF2 (RING1B) physically associates with RPS13 (physical association). anti bait coimmunoprecipitation, epithelial cell, prostate gland, PMID 24457600